RHEA:43424: 1-octadecanoyl-2-(9Z-octadecenoyl)-sn-glycerol + ATP = 1-octadecanoyl-2-(9Z-octadecenoyl)-sn-glycero-3-phosphate + ADP + H(+)

Left side:
- 1-octadecanoyl-2-(9Z-octadecenoyl)-sn-glycerol [1-octadecanoyl-2-[(9Z)-octadecenoyl]-sn-glycerol]: CHEBI:75468; formula C39H74O5, charge 0; SMILES CCCCCCCC/C=C\CCCCCCCC(=O)O[C@@H](CO)COC(=O)CCCCCCCCCCCCCCCCC
- ATP [ATP(4−)]: CHEBI:30616; formula C10H12N5O13P3, charge -4; SMILES Nc1ncnc2c1ncn2[C@@H]1O[C@H](COP(=O)([O-])OP(=O)([O-])OP(=O)([O-])[O-])[C@@H](O)[C@H]1O
Right side:
- 1-octadecanoyl-2-(9Z-octadecenoyl)-sn-glycero-3-phosphate [1-stearoyl-2-oleoyl-sn-glycero-3-phosphate(2−)]: CHEBI:74560; formula C39H73O8P, charge -2; SMILES CCCCCCCC/C=C\CCCCCCCC(=O)O[C@H](COC(=O)CCCCCCCCCCCCCCCCC)COP(=O)([O-])[O-]
- ADP [ADP(3−)]: CHEBI:456216; formula C10H12N5O10P2, charge -3; SMILES Nc1ncnc2c1ncn2[C@@H]1O[C@H](COP(=O)([O-])OP(=O)([O-])[O-])[C@@H](O)[C@H]1O
- H(+) [hydron]: CHEBI:15378; formula H, charge 1; SMILES [H+]
Reaction SMILES (left to right): CCCCCCCC/C=C\CCCCCCCC(=O)O[C@@H](CO)COC(=O)CCCCCCCCCCCCCCCCC.NC1=NC=NC2=C1N=CN2[C@@H]1O[C@H](COP(=O)([O-])OP(=O)([O-])OP(=O)([O-])[O-])[C@@H](O)[C@H]1O>>CCCCCCCC/C=C\CCCCCCCC(=O)O[C@H](COC(=O)CCCCCCCCCCCCCCCCC)COP(=O)([O-])[O-].NC1=NC=NC2=C1N=CN2[C@@H]1O[C@H](COP(=O)([O-])OP(=O)([O-])[O-])[C@@H](O)[C@H]1O.[H+]
Status: approved, chemically balanced.
Gene Ontology function: GO:0004143 ATP-dependent diacylglycerol kinase activity
Specific form of: a 1,2-diacyl-sn-glycerol + ATP = a 1,2-diacyl-sn-glycero-3-phosphate + ADP + H(+) (RHEA:10272)

Enzymes curated in Swiss-Prot (3 proteins, 3 organisms):
- Homo sapiens (Human): DGKZ, Diacylglycerol kinase zeta (Q13574; physiological direction left-to-right; experimental; PMID:8626588, PMID:9159104)
- Mus musculus (Mouse): Dgkz, Diacylglycerol kinase zeta (Q80UP3; physiological direction left-to-right; by similarity)
- Rattus norvegicus (Rat): Dgkz, Diacylglycerol kinase zeta (O08560; physiological direction left-to-right; by similarity)

Literature: PMID:8626588, PMID:9159104
